Pathway figure: FlyBase Pathway Report pages
Paper: A new experimental evidence-weighted signaling pathway resource in FlyBase. Helen Attrill, et al. Development. 2024 Feb 1;151(3). PMC10911275, F4
Possible Homo sapiens genes, matched automatically to the figure's text: EGFR, RHO, CBL

Caption: FlyBase Pathway Report pages. (A-D) Three visual summaries are presented on the Pathway pages, exemplified with the EGFR Signaling Pathway. (A) The GO ribbon stack is a graphical summary of the GO annotations for each gene, with annotations grouped under high-level categories. The color intensity of each cell indicates how many unique terms are grouped in that particular category. The unique terms that are grouped under a particular cell can be seen by hovering over or clicking on the cell, as shown for one of the cells of cic. (B) A thumbnail review-style image for the EGFR Signaling Pathway. (C,D) A physical interaction network in which the nodes represent genes, the sizes of which are proportional to the number of supporting papers, up to ≥10. C shows the ‘Pathway view’ and D shows the ‘Functional view’ (for visual simplicity, we selected fewer higher level categories compared with the thumbnails). The edges represent physical interactions between components, from FlyBase. Unconnected nodes are also displayed
